INSRR
Organism: Homo sapiens

Complexes listed under this subunit:
- INSRR x2 [PDB; PDB:7tyj, PDB:7tyk, PDB:7tym]